Text mining of the figure suggests these Homo sapiens genes: ATG5, MTOR, BDNF
Text mining of the figure suggests these Mus musculus genes: Atg5, Mtor, Bdnf

Caption: Schematic summarizing the signaling pathways modulated by Sildenafil to improve EAE pathology. Sildenafil increases the levels of p-AMPK and reduces the levels of mTOR, which leads to an increase in the levels of LC3, promoting autophagy. Furthermore, Sildenafil enhances the expression of p-eNOS, leading to the production of NO, which further activates AMPK. Moreover, NO triggers the activation of the NO-sGC-cGMP-PKG pathway, which leads to increased levels of p-CREB and BDNF, further promoting autophagy. Furthermore, Sildenafil inhibits iNOS, which when activated produces NO in excess, thus inhibiting nitrosative stress. Altogether, the activation of the aforementioned signaling pathways improves EAE pathology. Red bars: inhibition; Green arrows: activation.
Paper: Sildenafil Alleviates Murine Experimental Autoimmune Encephalomyelitis by Triggering Autophagy in the Spinal Cord. Eduardo Duarte-Silva, et al. Front Immunol. 2021;12:671511. PMC8156813, F5
Pathway figure: Sildenafil Alleviates Murine Experimental Autoimmune Encephalomyelitis by Triggering Autophagy in the Spinal Cord
